Select Biological Pathways Significantly Associated with Differentially Regulated Genes
The effects of storage temperature on PBMC gene expression. Jun Yang, et al. BMC Immunol. 2016;17:6. PMC4791795, Fig. 2

Select Biological Pathways Significantly Associated with Differentially Regulated Genes. MAP Kinase Pathway (a) and NFKB Pathway (b) are illustrated separately. The selected 1376 transcripts were overlaid in the KEGG MAPK signal pathway through DAVID analysis. The genes in the selected list were marked with red starts. The same list of genes was overlaid on NF-kB signaling pathway through Ingenuity Pathway Analysis software. The red color genes were genes in Cluster 1 (up-regulated by Cryopreservation) and the green color genes were the ones in Cluster 2 (Down-regulated by Cryopreservation)

Automatic matches of the figure's words to Homo sapiens gene names (unchecked): MAK, DAXX, NLK, EGF, LTA, NGF
